Organism: Homo sapiens
Source: Phosphatome, family

Members (40):
1. CDC14A, CDC14B, CDKN3, DUSP1, DUSP10, DUSP11, DUSP12, DUSP13A, DUSP13B, DUSP14, DUSP15, DUSP16, DUSP18, DUSP19, DUSP2, DUSP21, DUSP22, DUSP23, DUSP26, DUSP28, DUSP29, DUSP3, DUSP4, DUSP5, DUSP6, DUSP7, DUSP8, DUSP9, PTP4A1, PTP4A2, PTP4A3, PTPDC1, PTPMT1, RNGTT, SSH1, SSH2, SSH3, STYX, STYXL1, STYXL2

Category: DSP